EC 1.14.19.75: very-long-chain acyl-lipid omega-9 desaturase

Reaction catalysed:
- a 1-hexacosanoyl-2-acyl-phosphoglycerolipid + 2 Fe(II)-[cytochrome b5] + O2 + 2 H(+) = a 1-[(17Z)-hexacos-17-enoyl]-2-acyl-phosphoglycerolipid + 2 Fe(III)-[cytochrome b5] + 2 H2O
- a 1-tetracosanoyl-2-acyl-phosphoglycerolipid + 2 Fe(II)-[cytochrome b5] + O2 + 2 H(+) = a 1-[(15Z)-tetracos-15-enoyl]-2-acyl-phosphoglycerolipid + 2 Fe(III)-[cytochrome b5] + 2 H2O
Comments:
- The enzyme, characterized from the plant Arabidopsis thaliana, acts on both 24:0 and 26:0 fatty acids, introducing a cis double bond at a position 9 carbons from the methyl end.
- These very-long-chain fatty acids are found as a minor component of seed lipids, but also in the membrane phosphatidylethanolamine and phosphatidylserine, in sphingolipids, as precursors and components of cuticular and epicuticular waxes, and in suberin.
Class: Oxidoreductases (EC 1.-.-.-) > Acting on paired donors, with incorporation or reduction of molecular oxygen. The oxygen incorporated need not be derived from O2 (EC 1.14.-.-) > With oxidation of a pair of donors resulting in the reduction of molecular oxygen to two molecules of water (EC 1.14.19.-)
Rhea reactions: a 1-hexacosanoyl-2-acyl-phosphoglycerolipid + 2 Fe(II)-[cytochrome b5] + O2 + 2 H(+) = a 1-[(17Z)-hexacos-17-enoyl]-2-acyl-phosphoglycerolipid + 2 Fe(III)-[cytochrome b5] + 2 H2O (RHEA:57600); a 1-tetracosanoyl-2-acyl-phosphoglycerolipid + 2 Fe(II)-[cytochrome b5] + O2 + 2 H(+) = a 1-[(15Z)-tetracos-15-enoyl]-2-acyl-phosphoglycerolipid + 2 Fe(III)-[cytochrome b5] + 2 H2O (RHEA:57604)
Cofactors recorded on its proteins: Fe cation (1)
Pathways recorded on its proteins:
- Lipid metabolism; polyunsaturated fatty acid biosynthesis (1)

Swiss-Prot proteins (1 in 1 organisms):
- Arabidopsis thaliana (Mouse-ear cress): ADS2 (Q9SID2)
